EC 1.13.12.12: apo-beta-carotenoid-14',13'-dioxygenase (BRENDA)
Class: Oxidoreductases > Acting on single donors with incorporation of molecular oxygen (oxygenases) > With incorporation of one atom of oxygen (internal monooxygenases or internal mixed-function oxidases)
transferred to EC 1.13.11.67